A compound

## Properties
Formula: C25H35N3O
Exact mass: 393.2780
Mol weight: 393.56

## Reactions
4-Methoxy-2,2'-bipyrrole-5-carbaldehyde + 2-Undecylpyrrole + ATP <=> this compound + ADP + Orthophosphate (R11673)

## Pathways
Prodigiosin biosynthesis (map00333)
Metabolic pathways (map01100)
Biosynthesis of secondary metabolites (map01110)

## Modules
Undecylprodigiosin biosynthesis, L-proline => this compound (M00838)

## Classification
Secondary metabolites in pathway maps [br08011.html] > Biosynthetic pathways and modules of secondary metabolites

The compound described above: Undecylprodigiosin
KEGG compound C12023
Also called: 2-((3-Methoxy-5-(1H-pyrrol-2-yl)-2H-pyrrol-2-ylidene)methyl)-5-undecyl-1H-pyrrole

## Cross-references
CAS: 52340-48-4
PubChem: 14180
KNApSAcK: C00018035 C00018818
NIKKAJI: J125.974A
